Thymidine Monophosphate
Homo sapiens, Comparative Toxicogenomics Database, MeSH D013938

Effects on cell and tissue processes:
- [sodium arsenite affects thymidine metabolic process] which results in decreased abundance of Thymidine Monophosphate, in Hep G2 Cells (PMID 38734222)
